Organism: Streptococcus pyogenes serotype M6 (strain ATCC BAA-946 / MGAS10394)

Member: Lipoprotein signal peptidase, gene lspA (M6_Spy0655), UniProt Q5XCS3, EC 3.4.23.36
  Release of signal peptides from bacterial membrane prolipoproteins. Hydrolyzes -Xaa-Yaa-Zaa-|-(S,diacylglyceryl)Cys-, in which Xaa is hydrophobic (preferably Leu), and Yaa (Ala or Ser) and Zaa (Gly or Ala) have small, neutral side chains.
  Location: Cell membrane; Multi-pass membrane protein
  Evidence for the pathway: by sequence model

Pathway: lipoprotein biosynthesis (signal peptide cleavage) (protein modification) in Streptococcus pyogenes serotype M6 (strain ATCC BAA-946 / MGAS10394).
